# Ehmt1 (euchromatic histone methyltransferase 1)

Organism: Mus musculus
Source: TRRUST v2
Content: regulatory links found by sentence-based text mining and checked by hand

Targets, direction not stated (1):
- Ccnd1 (cyclin D1): PMID 19010785
